BfmR Biofilm maturation Regulator (bfmR, PA4101)

Organism: Pseudomonas aeruginosa PAO1
Location: Cytoplasmic
General function: positive regulation of single-species biofilm formation on inanimate substrate, regulation of transcription, DNA-templated, phosphorelay signal transduction system
Specific function: phosphorelay response regulator activity, DNA binding, sequence-specific DNA binding

Gene Ontology:
Function: phosphorelay response regulator activity; DNA binding; sequence-specific DNA binding
Process: positive regulation of single-species biofilm formation on inanimate substrate; regulation of transcription, DNA-templated; phosphorelay signal transduction system